tight junction
Organism: Homo sapiens
Source: Zhong2015, functional category of intercellular communication

Members (37):
AJAP1, AJUBA, CLDN1, CLDN10, CLDN11, CLDN12, CLDN14, CLDN15, CLDN16, CLDN17, CLDN18, CLDN19, CLDN2, CLDN20, CLDN22, CLDN23, CLDN3, CLDN4, CLDN5, CLDN6, CLDN7, CLDN8, CLDN9, CYTH1, CYTH2, CYTH3, CYTH4, CYTIP, DSP, DST, ESAM, F11R, JAM2, JAM3, JUP, NECTIN1, POPDC1